# VTN
Type: protein
Organism: Homo sapiens
Identifier: P04004
Protein name: Vitronectin

Targets:
- VTN up-regulates the activity of A8/b1 integrin (complex) by binding. PMID 7559467
- VTN up-regulates the activity of Av/b6 integrin (complex) by binding. PMID 25793576